hydroxyoctadecadienoic acid
Mus musculus, Comparative Toxicogenomics Database, MeSH C495366

Hydroxyoctadecadienoic acid results in increased expression of mRNA:
- Cebpa, Lpl (PMID 12021203)

Hydroxyoctadecadienoic acid results in decreased expression of mRNA:
- Col1a1, Wnt10b (PMID 12021203)

Effects on cell and tissue processes:
- hydroxyoctadecadienoic acid results in increased adipose tissue development, in Bone Marrow Cells, Cell Line (PMID 12021203)
